# ADP-ribosyltransferase 5
KEGG ortholog K19977
Symbol: ART5
EC: 2.4.2.31

## Functional classification
KEGG Orthology (KO) > Not Included in Pathway or Brite > Unclassified: metabolism > Enzymes with EC numbers
Enzymes > 2. Transferases > 2.4  Glycosyltransferases > 2.4.2  Pentosyltransferases > 2.4.2.31  NAD+---protein-arginine ADP-ribosyltransferase

## Genes in model organisms
Homo sapiens (human): ART5
Mus musculus (house mouse): Art5
Rattus norvegicus (rat): Art5
Danio rerio (zebrafish): si:ch211-145b13.6

## Cross-references
GO: 0106274

## References
Glowacki G et al. The family of toxin-related ecto-ADP-ribosyltransferases in humans and the mouse. Protein Sci 11:1657-70 (2002) PMID:12070318
